Ortholog: copine 5/8/9
KEGG ortholog K24523
Symbol: CPNE5_8_9

Functional classification:
- KEGG Orthology (KO) > Brite Hierarchies > Protein families: signaling and cellular processes > Domain-containing proteins not elsewhere classified
- Domain-containing proteins not elsewhere classified > Von Willebrand domain-containing proteins > VWA domain-containing proteins

Genes in model organisms:
- Homo sapiens (human): CPNE8, CPNE9, CPNE5
- Mus musculus (house mouse): Cpne9, Cpne5, Cpne8
- Rattus norvegicus (rat): Cpne9, Cpne5, Cpne8
- Danio rerio (zebrafish): cpne8, si:ch211-266c8.2, cpne9, cpne5b, cpne5a

References:
- Yoo JC et al. SYT14L, especially its C2 domain, is involved in regulating melanocyte differentiation. J Dermatol Sci 72:246-51 (2013) PMID:23999003
- Maitra R et al. Cloning, molecular characterization, and expression analysis of Copine 8. Biochem Biophys Res Commun 303:842-7 (2003) PMID:12670487
